Reaction: holo-[lovastatin nonaketide synthase] (MNXM1089887) + dihydromonacolin L carboxylate (MNXM145633) = dihydromonacolin L-[lovastatin nonaketide synthase] (MNXM1089888) + H2O (WATER)
Not balanced or not checked.
Compounds:
- holo-[lovastatin nonaketide synthase] (MNXM1089887; rheaG:10042)
- dihydromonacolin L carboxylate (MNXM145633; chebi:79031), C19H31O4, charge -1, SMILES C[C@@H]1CC[C@@H]2[C@@H](CC[C@@H](O)C[C@@H](O)CC(=O)[O-])[C@@H](C)C=C[C@H]2C1
- dihydromonacolin L-[lovastatin nonaketide synthase] (MNXM1089888; rheaG:10043)
- H2O (WATER; mnx:WATER), H2O, charge 0, SMILES [H]O[H]

The same reaction in each source database:
- Rhea: dihydromonacolin L-[lovastatin nonaketide synthase] + H2O = holo-[lovastatin nonaketide synthase] + dihydromonacolin L carboxylate + H(+)

Names: dihydromonacolin L-[lovastatin nonaketide synthase] thioesterase
EC numbers: 3.1.2.31 (dihydromonacolin L-[lovastatin nonaketide synthase] thioesterase)
Source identifiers: Rhea 11592
MetaNetX MNXR165474
